Clustering-based subsystems (pathway)

ModelSEED model template for fungi. Each reaction is followed by the functional roles that bring it into a model.

H2O + Methanamine => NH3 + Formaldehyde + 2 H+ (rxn00431; conditional)
  requires: Methylamine dehydrogenase heavy chain precursor (EC 1.4.99.3) OR Methylamine dehydrogenase light chain precursor (EC 1.4.99.3)
Pyrroloquinoline-quinone + Methanol => Formaldehyde + PQQH2 (rxn00847; conditional)
  requires: Methanol dehydrogenase large subunit protein (EC 1.1.99.8)
Acetyl-CoA + Maltose => CoA + Acetyl-maltose (rxn01133; conditional)
  requires: Maltose O-acetyltransferase (EC 2.3.1.79)
H+ + Tartrate => CO2 + Glycerate (rxn01285; conditional)
  requires: Tartrate decarboxylase (EC 4.1.1.73) AND D-malic enzyme (EC 1.1.1.83)
Isopentenyldiphosphate + Farnesyldiphosphate => PPi + trans,trans,cis-Geranylgeranyl diphosphate (rxn03843; conditional)
  requires: Undecaprenyl diphosphate synthase (EC 2.5.1.31)
4-methyl-3-hydroxy-hexanoyl-ACP <=> H2O + 4-methyl-trans-hex-2-enoyl-ACP (rxn05361; conditional)
  requires: (3R)-hydroxymyristoyl-[acyl carrier protein] dehydratase (EC 4.2.1.-)
6-methyl-3-hydroxy-octanoyl-ACP <=> H2O + 6-methyl-trans-oct-2-enoyl-ACP (rxn05365; conditional)
  requires: (3R)-hydroxymyristoyl-[acyl carrier protein] dehydratase (EC 4.2.1.-)
8-methyl-3-hydroxy-decanoyl-ACP <=> H2O + 8-methyl-trans-dec-2-enoyl-ACP (rxn05369; conditional)
  requires: (3R)-hydroxymyristoyl-[acyl carrier protein] dehydratase (EC 4.2.1.-)
10-methyl-3-hydroxy-dodecanoyl-ACP <=> H2O + 10-methyl-trans-dodec-2-enoyl-ACP (rxn05373; conditional)
  requires: (3R)-hydroxymyristoyl-[acyl carrier protein] dehydratase (EC 4.2.1.-)
12-methyl-3-hydroxy-tetra-decanoyl-ACP <=> H2O + 12-methyl-trans-tetra-dec-2-enoyl-ACP (rxn05377; conditional)
  requires: (3R)-hydroxymyristoyl-[acyl carrier protein] dehydratase (EC 4.2.1.-)
14-methyl-3-hydroxy-hexa-decanoyl-ACP <=> H2O + 14-methyl-trans-hexa-dec-2-enoyl-ACP (rxn05381; conditional)
  requires: (3R)-hydroxymyristoyl-[acyl carrier protein] dehydratase (EC 4.2.1.-)
5-methyl-3-hydroxy-hexanoyl-ACP <=> H2O + 5-methyl-trans-hex-2-enoyl-ACP (rxn05386; conditional)
  requires: (3R)-hydroxymyristoyl-[acyl carrier protein] dehydratase (EC 4.2.1.-)
7-methyl-3-hydroxy-octanoyl-ACP <=> H2O + 7-methyl-trans-oct-2-enoyl-ACP (rxn05390; conditional)
  requires: (3R)-hydroxymyristoyl-[acyl carrier protein] dehydratase (EC 4.2.1.-)
9-methyl-3-hydroxy-decanoyl-ACP <=> H2O + 9-methyl-trans-dec-2-enoyl-ACP (rxn05394; conditional)
  requires: (3R)-hydroxymyristoyl-[acyl carrier protein] dehydratase (EC 4.2.1.-)
11-methyl-3-hydroxy-dodecanoyl-ACP <=> H2O + 11-methyl-trans-dodec-2-enoyl-ACP (rxn05398; conditional)
  requires: (3R)-hydroxymyristoyl-[acyl carrier protein] dehydratase (EC 4.2.1.-)
13-methyl-3-hydroxy-tetra-decanoyl-ACP <=> H2O + 13-methyl-trans-tetra-dec-2-enoyl-ACP (rxn05402; conditional)
  requires: (3R)-hydroxymyristoyl-[acyl carrier protein] dehydratase (EC 4.2.1.-)
15-methyl-3-hydroxy-hexa-decanoyl-ACP <=> H2O + 15-methyl-trans-hexa-dec-2-enoyl-ACP (rxn05406; conditional)
  requires: (3R)-hydroxymyristoyl-[acyl carrier protein] dehydratase (EC 4.2.1.-)
4-methyl-3-hydroxy-pentanoyl-ACP <=> H2O + 4-methyl-trans-pent-2-enoyl-ACP (rxn05411; conditional)
  requires: (3R)-hydroxymyristoyl-[acyl carrier protein] dehydratase (EC 4.2.1.-)
6-methyl-3-hydroxy-heptanoyl-ACP <=> H2O + 6-methyl-trans-hept-2-enoyl-ACP (rxn05415; conditional)
  requires: (3R)-hydroxymyristoyl-[acyl carrier protein] dehydratase (EC 4.2.1.-)
8-methyl-3-hydroxy-nonanoyl-ACP <=> H2O + 8-methyl-trans-non-2-enoyl-ACP (rxn05419; conditional)
  requires: (3R)-hydroxymyristoyl-[acyl carrier protein] dehydratase (EC 4.2.1.-)
10-methyl-3-hydroxy-undecanoyl-ACP <=> H2O + 10-methyl-trans-undec-2-enoyl-ACP (rxn05423; conditional)
  requires: (3R)-hydroxymyristoyl-[acyl carrier protein] dehydratase (EC 4.2.1.-)
12-methyl-3-hydroxy-tridecanoyl-ACP <=> H2O + 12-methyl-trans-tridec-2-enoyl-ACP (rxn05427; conditional)
  requires: (3R)-hydroxymyristoyl-[acyl carrier protein] dehydratase (EC 4.2.1.-)
14-methyl-3-hydroxy-pentadecanoyl-ACP <=> H2O + 14-methyl-trans-pentadec-2-enoyl-ACP (rxn05431; conditional)
  requires: (3R)-hydroxymyristoyl-[acyl carrier protein] dehydratase (EC 4.2.1.-)
3-Hydroxyoctodecanoyl-ACP <=> H2O + trans-Octodec-2-enoyl-ACP (rxn05462; conditional)
  requires: (3R)-hydroxymyristoyl-[acyl carrier protein] dehydratase (EC 4.2.1.-)
Glycine [outside] + H+ [outside] <=> Glycine [inside] + H+ [inside] (rxn05582; conditional)
  requires: Choline-glycine betaine transporter OR D-serine/D-alanine/glycine transporter OR D-alanine glycine permease DagA OR Putative alanine/glycine transport protein
Succinate [outside] + H+ [outside] <=> Succinate [inside] + H+ [inside] (rxn05654; conditional)
  requires: TRAP-type C4-dicarboxylate transport system, periplasmic component OR Anaerobic C4-dicarboxylate transporter DcuB OR C4-dicarboxylate transport protein OR C4-dicarboxylate transporter DcuC (TC 2.A.61.1.1)
H2O + FAD + D-Alanine <=> NH3 + Pyruvate + FADH2 (rxn08291; conditional)
  requires: D-amino acid dehydrogenase small subunit (EC 1.4.99.1)
H2O + Glycerophosphoglycerol => H+ + Glycerol-3-phosphate + Glycerol (rxn08669; conditional)
  requires: Glycerophosphoryl diester phosphodiesterase (EC 3.1.4.46) OR Glycerophosphoryl diester phosphodiesterase, periplasmic (EC 3.1.4.46)
Glycerol-3-phosphate + Dodecanoyl-ACP => ACP + 1-dodecanoyl-sn-glycerol 3-phosphate (rxn08546; conditional)
  requires: Glycerol-3-phosphate acyltransferase (EC 2.3.1.15) OR (Acyl-phosphate:glycerol-3-phosphate O-acyltransferase PlsY AND Phosphate:acyl-ACP acyltransferase PlsX)
H+ [inside] + 2 Cytochrome c3+ [inside] + mql7 [inside] <=> 3 H+ [outside] + 2 Cytochrome c2+ [inside] + Menaquinone 7 [inside] (rxn10044; conditional)
  requires: Menaquinone-cytochrome c reductase, cytochrome B subunit AND Menaquinone-cytochrome C reductase iron-sulfur subunit AND Menaquinone-cytochrome C oxidoreductase, cytochrome C subunit
Undecaprenyl-diphospho-N-acetylmuramoyl--N-acetylglucosamine-L-ala-D-glu-meso-2-6-diaminopimeloyl-D-ala-D-ala + Peptidoglycan polymer (n-1 subunits) <=> H+ + Bactoprenyl diphosphate + Peptidoglycan polymer (n subunits) (rxn10199; conditional)
  requires: Multimodular transpeptidase-transglycosylase (EC 2.4.1.129) (EC 3.4.-.-)
0.5 O2 [inside] + 2 H+ [inside] + Menaquinol 8 [inside] => H2O [inside] + 2 H+ [outside] + Menaquinone 8 [inside] (rxn10806; conditional)
  requires: Ubiquinol--cytochrome c reductase, cytochrome B subunit (EC 1.10.2.2) OR Cytochrome O ubiquinol oxidase subunit II (EC 1.10.3.-) OR Ubiquinol-cytochrome-c reductase complex core protein 2, mitochondrial precursor (EC 1.10.2.2) OR Ubiquinol-cytochrome C reductase complex 6.3 kDa protein (EC 1.10.2.2) OR Ubiquinol-cytochrome C reductase complex core protein I, mitochondrial precursor (EC 1.10.2.2) OR Ubiquinol-cytochrome C reductase complex 11 kDa protein, mitochondrial precursor (EC 1.10.2.2) OR Cytochrome d ubiquinol oxidase subunit I (EC 1.10.3.-) OR Ubiquinol-cytochrome C reductase iron-sulfur subunit (EC 1.10.2.2) OR Cytochrome O ubiquinol oxidase subunit III (EC 1.10.3.-) OR Cytochrome d ubiquinol oxidase subunit II (EC 1.10.3.-) OR Succinate dehydrogenase cytochrome b-556 subunit OR Succinate dehydrogenase cytochrome b subunit OR Succinate dehydrogenase cytochrome b558 subunit OR Ubiquinol-cytochrome C reductase complex 14 kDa protein (EC 1.10.2.2) OR Ubiquinol-cytochrome C reductase complex 7.2 kDa protein (EC 1.10.2.2) OR Cytochrome O ubiquinol oxidase subunit IV (EC 1.10.3.-) OR Ubiquinol-cytochrome C reductase complex 6.4 kDa protein (EC 1.10.2.2) OR Cytochrome O ubiquinol oxidase subunit I (EC 1.10.3.-) OR Putative succinate dehydrogenase cytochrome b subunit OR Ubiquinol-cytochrome C reductase complex 8.5 kDa protein (EC 1.10.2.2) OR Succinate dehydrogenase cytochrome b560 subunit
2 PPi + Dehydrosqualene => 2 Farnesyldiphosphate (rxn11684; conditional)
  requires: Dehydrosqualene synthase (EC 2.5.1.-)
O2 + 2-Octaprenyl-6-methoxyphenol => H2O + 2-Octaprenyl-6-methoxy-1,4-benzoquinone (rxn12224; conditional)
  requires: 2-octaprenyl-6-methoxyphenol hydroxylase (EC 1.14.13.-) OR Ubiquinone biosynthesis monooxgenase COQ6 (EC 1.14.13.-)
H2O [inside] + ATP [inside] + Putrescine [outside] => ADP [inside] + Phosphate [inside] + H+ [inside] + Putrescine [inside] (rxn05163; conditional)
  requires: Putrescine transport ATP-binding protein PotA (TC 3.A.1.11.1) AND Putrescine transport system permease protein potH (TC 3.A.1.11.2) AND Putrescine transport system permease protein potI (TC 3.A.1.11.2) AND Spermidine Putrescine ABC transporter permease component potC (TC_3.A.1.11.1) AND Spermidine Putrescine ABC transporter permease component PotB (TC 3.A.1.11.1) AND Putrescine transport ATP-binding protein potG (TC 3.A.1.11.2) AND ABC transporter, periplasmic spermidine putrescine-binding protein PotD (TC 3.A.1.11.1)
H2O [inside] + ATP [inside] + Spermidine [outside] => ADP [inside] + Phosphate [inside] + H+ [inside] + Spermidine [inside] (rxn05175; conditional)
  requires: Putrescine transport ATP-binding protein PotA (TC 3.A.1.11.1) AND Putrescine transport system permease protein potH (TC 3.A.1.11.2) AND Putrescine transport system permease protein potI (TC 3.A.1.11.2) AND Spermidine Putrescine ABC transporter permease component potC (TC_3.A.1.11.1) AND Spermidine Putrescine ABC transporter permease component PotB (TC 3.A.1.11.1) AND Putrescine transport ATP-binding protein potG (TC 3.A.1.11.2) AND ABC transporter, periplasmic spermidine putrescine-binding protein PotD (TC 3.A.1.11.1)
H+ [outside] + HYXN [outside] <=> H+ [inside] + HYXN [inside] (rxn05201; conditional)
  requires: Xanthine/uracil/thiamine/ascorbate permease family protein
H2O [inside] + ATP [inside] + Cu2+ [inside] => ADP [inside] + Phosphate [inside] + Cu2+ [outside] + H+ [inside] (rxn05528; conditional)
  requires: Copper-translocating P-type ATPase (EC 3.6.3.4)
H2O [inside] + ATP [inside] + Cu2+ [outside] => ADP [inside] + Phosphate [inside] + Cu2+ [inside] + H+ [inside] (rxn10481; conditional)
  requires: Copper-translocating P-type ATPase (EC 3.6.3.4)
H2O [inside] + ATP [inside] + Fe+2 [outside] => ADP [inside] + Phosphate [inside] + H+ [inside] + Fe+2 [inside] (rxn05555; conditional)
  requires: Similar to ferrous iron transporter protein B OR Ferrous iron transport protein B
H+ [outside] + Fumarate [outside] => H+ [inside] + Fumarate [inside] (rxn05561; conditional)
  requires: TRAP-type C4-dicarboxylate transport system, periplasmic component OR C4-dicarboxylate transporter DcuC (TC 2.A.61.1.1) OR C4-dicarboxylate transport protein OR Anaerobic C4-dicarboxylate transporter DcuB
H+ [outside] + BET [outside] <=> H+ [inside] + BET [inside] (rxn05579; conditional)
  requires: Choline-glycine betaine transporter OR Glycine betaine transporter OpuD
H+ [outside] + K+ [inside] <=> H+ [inside] + K+ [outside] (rxn05596; conditional)
  requires: Trk system potassium uptake protein TrkG OR Potassium uptake protein, integral membrane component, KtrB OR Potassium uptake protein, integral membrane component, KtrD OR Potassium uptake protein TrkH OR potassium uptake OR Trk system potassium uptake protein trkA OR Potassium uptake protein, integral membrane component, KtrA
Glycerol-3-phosphate + Myristoyl-ACP => ACP + 1-tetradecanoyl-sn-glycerol 3-phosphate (rxn08547; conditional)
  requires: Glycerol-3-phosphate acyltransferase (EC 2.3.1.15) OR (Acyl-phosphate:glycerol-3-phosphate O-acyltransferase PlsY AND Phosphate:acyl-ACP acyltransferase PlsX)
Glycerol-3-phosphate + Myristoyl-CoA => CoA + 1-tetradecanoyl-sn-glycerol 3-phosphate (rxn10203; conditional)
  requires: Glycerol-3-phosphate acyltransferase (EC 2.3.1.15) OR (Acyl-phosphate:glycerol-3-phosphate O-acyltransferase PlsY AND Phosphate:acyl-ACP acyltransferase PlsX)
2 H+ + Glycerol-3-phosphate + Tetradecenoyl-ACP => ACP + 1-tetradec-7-enoyl-sn-glycerol 3-phosphate (rxn08548; conditional)
  requires: Glycerol-3-phosphate acyltransferase (EC 2.3.1.15) OR (Acyl-phosphate:glycerol-3-phosphate O-acyltransferase PlsY AND Phosphate:acyl-ACP acyltransferase PlsX)
2 H+ + Glycerol-3-phosphate + Palmitoyl-ACP => ACP + 1-hexadecanoyl-sn-glycerol 3-phosphate (rxn08549; conditional)
  requires: Glycerol-3-phosphate acyltransferase (EC 2.3.1.15) OR (Acyl-phosphate:glycerol-3-phosphate O-acyltransferase PlsY AND Phosphate:acyl-ACP acyltransferase PlsX)
2 H+ + Glycerol-3-phosphate + Hexadecenoyl-ACP => ACP + 1-hexadec-9-enoyl-sn-glycerol 3-phosphate (rxn08550; conditional)
  requires: Glycerol-3-phosphate acyltransferase (EC 2.3.1.15) OR (Acyl-phosphate:glycerol-3-phosphate O-acyltransferase PlsY AND Phosphate:acyl-ACP acyltransferase PlsX)
H+ + Glycerol-3-phosphate + Octadecanoyl-ACP => ACP + 1-octadecanoyl-sn-glycerol 3-phosphate (rxn08551; conditional)
  requires: Glycerol-3-phosphate acyltransferase (EC 2.3.1.15) OR (Acyl-phosphate:glycerol-3-phosphate O-acyltransferase PlsY AND Phosphate:acyl-ACP acyltransferase PlsX)
Glycerol-3-phosphate + strcoa => CoA + 1-octadecanoyl-sn-glycerol 3-phosphate (rxn10204; conditional)
  requires: Glycerol-3-phosphate acyltransferase (EC 2.3.1.15) OR (Acyl-phosphate:glycerol-3-phosphate O-acyltransferase PlsY AND Phosphate:acyl-ACP acyltransferase PlsX)
2 H+ + Glycerol-3-phosphate + Octadecenoyl-ACP => ACP + 1-octadec-11-enoyl-sn-glycerol 3-phosphate (rxn08552; conditional)
  requires: Glycerol-3-phosphate acyltransferase (EC 2.3.1.15) OR (Acyl-phosphate:glycerol-3-phosphate O-acyltransferase PlsY AND Phosphate:acyl-ACP acyltransferase PlsX)
H+ [outside] + Choline [outside] <=> H+ [inside] + Choline [inside] (rxn09692; conditional)
  requires: High-affinity choline uptake protein BetT OR Choline-glycine betaine transporter
0.5 O2 [inside] + 2.5 H+ [inside] + Ubiquinol-8 [inside] => H2O [inside] + 2.5 H+ [outside] + Ubiquinone-8 [inside] (rxn10113; conditional)
  requires: Cytochrome O ubiquinol oxidase subunit II (EC 1.10.3.-) OR Cytochrome O ubiquinol oxidase subunit III (EC 1.10.3.-) OR Cytochrome O ubiquinol oxidase subunit IV (EC 1.10.3.-) OR Cytochrome O ubiquinol oxidase subunit I (EC 1.10.3.-) OR (Cytochrome d ubiquinol oxidase subunit II (EC 1.10.3.-) AND Cytochrome d ubiquinol oxidase subunit I (EC 1.10.3.-)) OR (Putative succinate dehydrogenase cytochrome b subunit AND Succinate dehydrogenase cytochrome b560 subunit AND Succinate dehydrogenase cytochrome b558 subunit AND Succinate dehydrogenase cytochrome b subunit AND Succinate dehydrogenase cytochrome b-556 subunit) OR (Ubiquinol-cytochrome-c reductase complex core protein 2, mitochondrial precursor (EC 1.10.2.2) AND Ubiquinol-cytochrome C reductase complex 6.4 kDa protein (EC 1.10.2.2) AND Ubiquinol-cytochrome C reductase complex 8.5 kDa protein (EC 1.10.2.2) AND Ubiquinol-cytochrome C reductase complex 7.2 kDa protein (EC 1.10.2.2) AND Ubiquinol-cytochrome C reductase complex 6.3 kDa protein (EC 1.10.2.2) AND Ubiquinol-cytochrome C reductase complex 14 kDa protein (EC 1.10.2.2) AND Ubiquinol-cytochrome C reductase iron-sulfur subunit (EC 1.10.2.2) AND Ubiquinol--cytochrome c reductase, cytochrome B subunit (EC 1.10.2.2) AND Ubiquinol-cytochrome C reductase complex core protein I, mitochondrial precursor (EC 1.10.2.2) AND Ubiquinol-cytochrome C reductase complex 11 kDa protein, mitochondrial precursor (EC 1.10.2.2)) OR (quinol oxidase polypeptide IV QoxD (EC:1.9.3.-) AND quinol oxidase polypeptide III QoxC (EC:1.9.3.-) AND quinol oxidase polypeptide I QoxB (EC:1.9.3.-) AND Transport ATP-binding protein CydC AND quinol oxidase polypeptide II QoxA (EC:1.9.3.-) AND Transport ATP-binding protein CydD)
NADH [inside] + 4.5 H+ [inside] + Ubiquinone-8 [inside] => NAD [inside] + 3.5 H+ [outside] + Ubiquinol-8 [inside] (rxn10122; conditional)
  requires: (NAD(P)H-quinone oxidoreductase chain K (EC 1.6.5.2) AND NAD(P)H-quinone oxidoreductase subunit 3 (EC 1.6.5.2) AND NAD(P)H-quinone oxidoreductase chain 5 (EC 1.6.5.2) AND NAD(P)H-quinone oxidoreductase chain J (EC 1.6.5.2) AND NAD(P)H-quinone oxidoreductase chain H (EC 1.6.5.2) AND NAD(P)H-quinone oxidoreductase chain I (EC 1.6.5.2)) OR (NADH-ubiquinone oxidoreductase chain C (EC 1.6.5.3) AND NADH-ubiquinone oxidoreductase chain M (EC 1.6.5.3) AND NADH ubiquinone oxidoreductase chain A (EC 1.6.5.3) AND NADH-ubiquinone oxidoreductase chain H (EC 1.6.5.3) AND NADH-ubiquinone oxidoreductase chain D (EC 1.6.5.3) AND NADH-ubiquinone oxidoreductase chain F (EC 1.6.5.3) AND NADH-ubiquinone oxidoreductase chain B (EC 1.6.5.3) AND NADH-ubiquinone oxidoreductase chain J (EC 1.6.5.3) AND NADH-ubiquinone oxidoreductase chain K (EC 1.6.5.3) AND NADH-ubiquinone oxidoreductase chain N (EC 1.6.5.3) AND NADH-ubiquinone oxidoreductase chain I (EC 1.6.5.3) AND NADH-ubiquinone oxidoreductase chain E (EC 1.6.5.3) AND NADH-ubiquinone oxidoreductase chain L (EC 1.6.5.3) AND NADH-ubiquinone oxidoreductase chain G (EC 1.6.5.3)) OR NADH oxidase (EC 1.6.99.3) OR (NADH-quinone oxidoreductase subunit 15 (EC 1.6.99.5) AND NADH-quinone oxidoreductase chain F 2 (EC 1.6.99.5))
H+ + Glycerol-3-phosphate + Palmitoyl-CoA => CoA + 1-hexadecanoyl-sn-glycerol 3-phosphate (rxn10202; conditional)
  requires: Glycerol-3-phosphate acyltransferase (EC 2.3.1.15) OR (Acyl-phosphate:glycerol-3-phosphate O-acyltransferase PlsY AND Phosphate:acyl-ACP acyltransferase PlsX)
Glycerol-3-phosphate + fa11coa => CoA + 1-isoheptadecanoyl-sn-glycerol 3-phosphate (rxn10205; conditional)
  requires: Glycerol-3-phosphate acyltransferase (EC 2.3.1.15) OR (Acyl-phosphate:glycerol-3-phosphate O-acyltransferase PlsY AND Phosphate:acyl-ACP acyltransferase PlsX)
Glycerol-3-phosphate + fa12coa => CoA + 1-anteisoheptadecanoyl-sn-glycerol 3-phosphate (rxn10206; conditional)
  requires: Glycerol-3-phosphate acyltransferase (EC 2.3.1.15) OR (Acyl-phosphate:glycerol-3-phosphate O-acyltransferase PlsY AND Phosphate:acyl-ACP acyltransferase PlsX)
Glycerol-3-phosphate + fa1coa => CoA + 1-isotetradecanoyl-sn-glycerol 3-phosphate (rxn10207; conditional)
  requires: Glycerol-3-phosphate acyltransferase (EC 2.3.1.15) OR (Acyl-phosphate:glycerol-3-phosphate O-acyltransferase PlsY AND Phosphate:acyl-ACP acyltransferase PlsX)
Glycerol-3-phosphate + fa3coa => CoA + 1-isopentadecanoyl-sn-glycerol 3-phosphate (rxn10208; conditional)
  requires: Glycerol-3-phosphate acyltransferase (EC 2.3.1.15) OR (Acyl-phosphate:glycerol-3-phosphate O-acyltransferase PlsY AND Phosphate:acyl-ACP acyltransferase PlsX)
Glycerol-3-phosphate + fa4coa => CoA + 1-anteisopentadecanoyl-sn-glycerol 3-phosphate (rxn10209; conditional)
  requires: Glycerol-3-phosphate acyltransferase (EC 2.3.1.15) OR (Acyl-phosphate:glycerol-3-phosphate O-acyltransferase PlsY AND Phosphate:acyl-ACP acyltransferase PlsX)
Glycerol-3-phosphate + fa6coa => CoA + 1-isohexadecanoyl-sn-glycerol 3-phosphate (rxn10210; conditional)
  requires: Glycerol-3-phosphate acyltransferase (EC 2.3.1.15) OR (Acyl-phosphate:glycerol-3-phosphate O-acyltransferase PlsY AND Phosphate:acyl-ACP acyltransferase PlsX)
Cytidine [outside] + Na+ [outside] <=> Cytidine [inside] + Na+ [inside] (rxn10857; conditional)
  requires: Probable pyrimidine nucleoside transport protein associated with pseudouridine catabolism
Thymidine [outside] + Na+ [outside] <=> Thymidine [inside] + Na+ [inside] (rxn10892; conditional)
  requires: Probable pyrimidine nucleoside transport protein associated with pseudouridine catabolism
Uridine [outside] + Na+ [outside] <=> Uridine [inside] + Na+ [inside] (rxn10895; conditional)
  requires: Probable pyrimidine nucleoside transport protein associated with pseudouridine catabolism